Category: Notch1 signaling pathway
Organism: Homo sapiens
Source: CPAD, pathway

Members (5):
- ADAM10, BHLHE41, DLL4, FBXW7, S100A16